BioModels BIOMD0000001011: Leon-Triana2020 - CAR T-cell therapy in B-cell acute lymphoblastic leukaemia

Organism: Homo sapiens
Publication: doi:10.1016/j.cnsns.2020.105570
Annotated as: DOID:1037, GO:0002376, NCIT:C126102, NCIT:C15262

This model is based on the publication: "CAR T cell therapy in B-cell acute lymphoblastic leukaemia: Insights from mathematical models". Odelaisy León-Triana, Soukaina Sabir, Gabriel F. Calvo, Juan Belmonte-Beitia, Salvador Chulián, Álvaro Martínez-Rubio, María Rosa, Antonio Pérez-Martínez, Manuel Ramirez-Orellana, Víctor M. Pérez-García doi: 10.1016/j.cnsns.2020.105570
Comment: This model is based on equations (4a)-(4c).
Abstract: Immunotherapies use components of the patient immune system to selectively target can- cer cells. The use of chimeric antigenic receptor (CAR) T cells to treat B-cell malignancies –leukaemias and lymphomas–is one of the most successful examples, with many patients experiencing long-lasting full responses to this therapy. This treatment works by extract- ing the patient’s T cells and transducing them with the CAR, enabling them to recognize and target cells carrying the antigen CD19 + , which is expressed in these haematological cancers. Here we put forward a mathematical model describing the time response of leukaemias to the injection of CAR T cells. The model accounts for mature and progenitor B-cells, leukaemic cells, CAR T cells and side effects by including the main biological processes involved. The model explains the early post-injection dynamics of the different compart- ments and the fact that the number of CAR T cells injected does not critically affect the treatment outcome. An explicit formula is found that gives the maximum CAR T cell ex- pansion in vivo and the severity of side effects. Our mathematical model captures other known features of the response to this immunotherapy. It also predicts that CD19 + cancer relapses could be the result of competition between leukaemic and CAR T cells, analogous to predator-prey dynamics. We discuss this in the light of the available evidence and the possibility of controlling relapses by early re-challenging of the leukaemia cells with stored CAR T cells.

Compartments: Whole_organism_blood (size 1) BTO:0000089, NCIT:C13413

Species
- CAR_T-cells: symbol CAR_T_cells; initial 1e+07; NCIT:C137999; CL:0000084
- Leukaemic_B_cells: initial 5e+10; NCIT:C41073; NCIT:C18128
- B_cells_healthy: initial 2.5e+10; CL:0000785; NCIT:C115935

Reactions
1. CARTcell_proliferation: (nothing) => CAR_T-cells
   modifiers: Leukaemic_B_cells (raises the rate), B_cells_healthy (raises the rate)
   rate = compartment * Rate_Law_for_CARTcell_proliferation(rho_C, Leukaemic_B_cells, B_cells_healthy, CAR_T_cells)
   GO:0042098
2. CARTcell_death: CAR_T-cells => (nothing)
   rate = compartment * Rate_Law_for_CARTcell_death(tao_C, CAR_T_cells)
   GO:0008219
3. Leukaemia_proliferation: (nothing) => Leukaemic_B_cells
   rate = compartment * Rate_Law_for_Leukaemia_proliferation(rho_L, Leukaemic_B_cells)
   NCIT:C28378
4. Leukaemia_death: Leukaemic_B_cells => (nothing)
   modifier: CAR_T-cells (raises the rate)
   rate = compartment * Rate_Law_for_Leukaemia_death(alpha, Leukaemic_B_cells, CAR_T_cells)
   GO:0008219
5. Bcell_death: B_cells_healthy => (nothing)
   modifier: CAR_T-cells (raises the rate)
   rate = compartment * Rate_Law_for_Bcell_death(alpha, B_cells_healthy, CAR_T_cells, tao_B)
   GO:0008219

Rules and equations
- rho_C = 0.25 * alpha

Functions
- Rate_Law_for_CARTcell_proliferation(rho_c, L, B, C) = rho_c * (L + B) * C
- Rate_Law_for_CARTcell_death(tao_c, C) = 1 / tao_c * C
- Rate_Law_for_Leukaemia_death(alpha, L, C) = alpha * L * C
- Rate_Law_for_Bcell_death(alpha, B, C, tao_B) = alpha * B * C + 1 / tao_B * B
- Rate_Law_for_Leukaemia_proliferation(rho_L, L) = rho_L * L

Parameters
tao_B = 60 d; rho_L = 0.0333333 1/(d); tao_C = 14 d; alpha = 4.5e-11 1/(d)